Regulon: TreR regulon
Species: Thermosipho melanesiensis BI429
Database: RegPrecise 3
Biological process: Trehalose utilization
Effector: Trehalose
Regulator family: ROK
Regulator locus tag: Tmel_1822
Regulog: TreR - Thermotogales
Regulator type: Transcription factor
Regulation mode: repressor
Size: 5 genes in 2 operons
Method: comparative genomics reconstruction; positions are relative to the first gene's start codon

Regulated operons:
- treT-treR. Site: ATTATTTCGAAATTCAAAAAAAT at -38 (score 5.6). Genes: treT (Tmel_1821): Trehalose synthase, nucleoside diphosphate glucose dependent; treR (Tmel_1822): Regulator of trehalose utilization TreR, ROK family.
- treE-treF-treG. Site: ATTTTTTTGAATTTCGAAATAAT at -316 (score 5.6). Genes: treE (Tmel_1820): Trehalose ABC transporter, substrate-binding component; treF (Tmel_1819): Trehalose ABC transporter, permease component 1; treG (Tmel_1818): Trehalose ABC transporter, permease component 2.
